Pathway: nucleotide-sugar metabolism
Organism: Escherichia coli (strain K12)

Class: Carbohydrate metabolism

Member: UTP--glucose-1-phosphate uridylyltransferase, gene galF (b2042), UniProt P0AAB6, EC 2.7.7.9
  alpha-D-glucose 1-phosphate + UTP + H(+) = UDP-alpha-D-glucose + diphosphate [RHEA:19889]
